Organism: Pseudomonas aeruginosa PAO1
Source: PAMDB

Proteins
3-oxoacyl-[acyl-carrier-protein] synthase 1 (fabB, PA1609); 3-oxoacyl-acyl carrier protein synthase II (fabF2, PA1373); hypothetical protein (PA0098); probable beta-ketoacyl synthase (PA5174); beta-ketoacyl reductase (rhlG, PA3387); probable short-chain dehydrogenase (PA4089); probable short-chain dehydrogenase (PA0182); 3-oxoacyl-[acyl-carrier-protein] reductase (fabG, PA2967); probable short-chain dehydrogenase (PA4389); probable short-chain dehydrogenase (PA4786); Enoyl-[acyl-carrier-protein] reductase [NADH] (fabI, PA1806)

Metabolites
stearate; NAD+; NADH; H2O; NADP+; NADPH; H+; malonyl-CoA; CO2; coenzyme+A

Pathway: stearate biosynthesis II (bacteria and plants) (PWY-5989)